Organism: Vibrio cholerae serotype O1 (strain ATCC 39541 / Classical Ogawa 395 / O395)

Member: Cobyric acid synthase, gene cobQ (VC0395_0666), UniProt A5EZT5
  Function: Catalyzes amidations at positions B, D, E, and G on adenosylcobyrinic A,C-diamide. NH(2) groups are provided by glutamine, and one molecule of ATP is hydrogenolyzed for each amidation.
  Evidence for the pathway: by sequence model

Sub-pathway: adenosylcobalamin from cob(II)yrinate a,c-diamide
Step 7 of 7: Adenosylcobinamide-GDP ribazoletransferase, gene cobS (VC0395_A0860), UniProt A5F1U5, EC 2.7.8.26
  alpha-ribazole + adenosylcob(III)inamide-GDP = adenosylcob(III)alamin + GMP + H(+) [RHEA:16049]
  alpha-ribazole 5'-phosphate + adenosylcob(III)inamide-GDP = adenosylcob(III)alamin 5'-phosphate + GMP + H(+) [RHEA:23560]
  Cofactors: Mg(2+)
  Location: Cell inner membrane; Multi-pass membrane protein
  Function: Joins adenosylcobinamide-GDP and alpha-ribazole to generate adenosylcobalamin (Ado-cobalamin). Also synthesizes adenosylcobalamin 5'-phosphate from adenosylcobinamide-GDP and alpha-ribazole 5'-phosphate.
  Evidence for the pathway: by sequence model

Pathway: adenosylcobalamin biosynthesis (cofactor biosynthesis) in Vibrio cholerae serotype O1 (strain ATCC 39541 / Classical Ogawa 395 / O395).
